Category: Methylmalonic acidemia with homocystinuria
Organism: Homo sapiens
Source: DisGeNet, disease

Members (2):
1. MMACHC, PRDX1